A human signalling or metabolic network element (an asterisk marks a variant)

Definition
(HTT*+HAP1) -| (DCTN+DNAH+DNAI+DNALI1+DNAL) == (TUBA+TUBB)

Steps
Step 1: (HTT*+HAP1) inhibits (DCTN+DNAH+DNAI+DNALI1+DNAL) ((DCTN1+DCTN2+DCTN3+DCTN4+DCTN5+DCTN6+(ACTR1A, ACTR1B)+ACTR10)+(DNAH1, DNAH2, DNAH3, DNAH5, DNAH6, DNAH7, DNAH8, DNAH9, DNAH10, DNAH11, DNAH12, DNAH17)+(DNAI1, DNAI2)+DNALI1+(DNAL1, DNAL4)).
Step 2: (DCTN+DNAH+DNAI+DNALI1+DNAL) forms a complex with (TUBA+TUBB) ((TUBA1A, TUBA1B, TUBA1C, TUBA3C, TUBA3D, TUBA3E, TUBA4A, TUBA8)+(TUBB, TUBB1, TUBB2A, TUBB2B, TUBB3, TUBB4A, TUBB4B, TUBB6, TUBB8)).

Variants
- 3064v1 (HTT*)  HTT mutation

Genes
- HTT; huntingtin (GeneID 3064)
- HAP1; huntingtin associated protein 1 (GeneID 9001)
- DCTN1; dynactin subunit 1 (GeneID 1639)
- DCTN2; dynactin subunit 2 (GeneID 10540)
- DCTN3; dynactin subunit 3 (GeneID 11258)
- DCTN4; dynactin subunit 4 (GeneID 51164)
- DCTN5; dynactin subunit 5 (GeneID 84516)
- DCTN6; dynactin subunit 6 (GeneID 10671)
- ACTR1A; actin related protein 1A (GeneID 10121)
- ACTR1B; actin related protein 1B (GeneID 10120)
- ACTR10; actin related protein 10 (GeneID 55860)
- DNAH1; dynein axonemal heavy chain 1 (GeneID 25981)
- DNAH2; dynein axonemal heavy chain 2 (GeneID 146754)
- DNAH3; dynein axonemal heavy chain 3 (GeneID 55567)
- DNAH5; dynein axonemal heavy chain 5 (GeneID 1767)
- DNAH6; dynein axonemal heavy chain 6 (GeneID 1768)
- DNAH7; dynein axonemal heavy chain 7 (GeneID 56171)
- DNAH8; dynein axonemal heavy chain 8 (GeneID 1769)
- DNAH9; dynein axonemal heavy chain 9 (GeneID 1770)
- DNAH10; dynein axonemal heavy chain 10 (GeneID 196385)
- DNAH11; dynein axonemal heavy chain 11 (GeneID 8701)
- DNAH12; dynein axonemal heavy chain 12 (GeneID 201625)
- DNAH17; dynein axonemal heavy chain 17 (GeneID 8632)
- DNAI1; dynein axonemal intermediate chain 1 (GeneID 27019)
- DNAI2; dynein axonemal intermediate chain 2 (GeneID 64446)
- DNALI1; dynein axonemal light intermediate chain 1 (GeneID 7802)
- DNAL1; dynein axonemal light chain 1 (GeneID 83544)
- DNAL4; dynein axonemal light chain 4 (GeneID 10126)
- TUBA1A; tubulin alpha 1a (GeneID 7846)
- TUBA1B; tubulin alpha 1b (GeneID 10376)
- TUBA1C; tubulin alpha 1c (GeneID 84790)
- TUBA3C; tubulin alpha 3c (GeneID 7278)
- TUBA3D; tubulin alpha 3d (GeneID 113457)
- TUBA3E; tubulin alpha 3e (GeneID 112714)
- TUBA4A; tubulin alpha 4a (GeneID 7277)
- TUBA8; tubulin alpha 8 (GeneID 51807)
- TUBB; tubulin beta class I (GeneID 203068)
- TUBB1; tubulin beta 1 class VI (GeneID 81027)
- TUBB2A; tubulin beta 2A class IIa (GeneID 7280)
- TUBB2B; tubulin beta 2B class IIb (GeneID 347733)
- TUBB3; tubulin beta 3 class III (GeneID 10381)
- TUBB4A; tubulin beta 4A class IVa (GeneID 10382)
- TUBB4B; tubulin beta 4B class IVb (GeneID 10383)
- TUBB6; tubulin beta 6 class V (GeneID 84617)
- TUBB8; tubulin beta 8 class VIII (GeneID 347688)

The network described above: Mutation-caused aberrant Htt to retrograde axonal transport
KEGG network element N00977, Homo sapiens
Type: Variant

Network maps
- Huntington disease (nt06461)
- Pathways of neurodegeneration (nt06466)

Pathways
- Huntington disease (hsa05016)

Diseases
- Huntington disease (H00059)

References
- Gauthier LR et al. Huntingtin controls neurotrophic support and survival of neurons by enhancing BDNF vesicular transport along microtubules. Cell 118:127-38 (2004) doi:10.1016/j.cell.2004.06.018
- Ross CA. Huntington's disease: new paths to pathogenesis. Cell 118:4-7 (2004) doi:10.1016/j.cell.2004.06.022
- Millecamps S and Julien JP. Axonal transport deficits and neurodegenerative diseases. Nat Rev Neurosci 14:161-76 (2013) doi:10.1038/nrn3380
